soppiline A, soppiline B, soppiline C biosynthetic gene cluster from Penicillium soppii Okera-1 / IBT 18220 (MIBiG BGC0003032)

Organism: Penicillium soppii Okera-1 / IBT 18220 (NCBI taxon 69789)
Biosynthetic class: PKS, Type I (ketide length 10)
Locus: JAQKAI010000002.1, positions 1218726-1268856. Evidence linking the locus to the compound: Heterologous expression [doi:10.1039/C9OB00807A]
Annotation: completeness complete, quality high, entry retired (validation failed).

Compounds
soppiline A: also called (3R,5Z,7E,9Z,18E)-3-hydroxy-18-methylicosa-5,7,9,18-tetraenoic acid; C21H34O3, 334.2508 Da; class Linear polyketide; moieties E, Z-triene, Z; SMILES C/C=C(CCCCCCC/C=C\C=C\C=C/C[C@@H](O)CC(O)=O)\C; structure evidence: NMR [doi:10.1039/c9ob00807a]; database ids pubchem:155802531
soppiline B: also called 5-[(2Z,4E,6Z,15E)-15-methylheptadeca-2,4,6,15-tetraenyl]benzene-1,3-diol; C24H34O2, 354.2559 Da; class Alkylresorcinol/phloroglucinol polyketide; moieties E, Z-triene, Z; SMILES C/C=C(CCCCCCC/C=C\C=C\C=C/CC1=CC(O)=CC(O)=C1)\C; bioactivity: anti-Gram-negative, anti-Gram-positive; structure evidence: NMR [doi:10.1039/c9ob00807a]; database ids pubchem:146682269
soppiline C: also called 14Z)-16-(3, 14-trienoic acid, 10Z, 12E, (2Z, 12, 5-dihydroxyphenyl)-2-ethylidenehexadeca-10; C24H32O4, 384.2301 Da; class Alkylresorcinol/phloroglucinol polyketide; moieties E, Z-triene, Z; SMILES C/C=C(CCCCCCC/C=C\C=C\C=C/CC1=CC(O)=CC(O)=C1)\C(O)=O; structure evidence: NMR [doi:10.1039/c9ob00807a]; database ids pubchem:155802529

locus information based on WGS of strain IBT 18220 (99-100% sequence ID with genes described in the BGC paper on strain Okera-1

Annotated genes
pspA: HR-PKS
pspB: T3PKS
pspC: p450

Enzyme order: pspA -> pspB -> pspC => Soppiline C (C/C=C(CCCCCCC/C=C\C=C\C=C/CC1=CC(O)=CC(O)=C1)\C(O)=O) [doi:10.1039/c9ob00807a]
Enzyme order: pspA => Soppiline A (C/C=C(CCCCCCC/C=C\C=C\C=C/C[C@@H](O)CC(O)=O)\C) [doi:10.1039/c9ob00807a]
Enzyme order: pspA -> pspB => Soppiline B (C/C=C(CCCCCCC/C=C\C=C\C=C/CC1=CC(O)=CC(O)=C1)\C) [doi:10.1039/c9ob00807a]

References: doi:10.1039/C9OB00807A, doi:10.1039/c9ob00807a